A compound

Properties
  Formula: C19H14O6
  Exact mass: 338.0790
  Mol weight: 338.31

Reactions
  Tetrangomycin <=> this compound (R06656)
  UWM6 <=> this compound (R09341)
  this compound <=> 11-Deoxylandomycinone (R09346)

Pathways
  Biosynthesis of type II polyketide products (map01057)
  Biosynthesis of secondary metabolites (map01110)

Classification
  Lipids > PK  Polyketides > PK08 Angucyclines

The compound described above: Rabelomycin
KEGG compound C12402

Cross-references
  CAS: 28399-50-0
  PubChem: 582792
  LIPIDMAPS: LMPK08000001
  KNApSAcK: C00017940
  PDB-CCD: 2V4[PDBj]
  NIKKAJI: J326.583H
